Relations of Homo sapiens KRT18P65 in Comparative Toxicogenomics Database, through Pathway Commons
Pathway Commons computed the links between genes from records about chemicals. Many just mean that two genes share a chemical or a treatment in the cited papers.

KRT18P65 has its expression controlled by INS [PMID 28628672].
KRT18P65 is affected by 3-isobutyl-1-methyl-7H-xanthine [PMID 28628672]; bisphenol A [PMID 28628672]; dexamethasone [PMID 28628672]; indometacin [PMID 28628672]; potassium chromate [PMID 22714537].